Etoposide
Drosophila melanogaster, Comparative Toxicogenomics Database, MeSH D005047

Etoposide results in increased activity of protein:
- Top2 (PMID 9062121)

Interactions in context:
- CP 80080 inhibits the reaction [Etoposide results in increased activity of TOP2 protein] (PMID 9062121)
